PDCD5 (programmed cell death 5)
Signalling relations curated in SPIKE. Organism: Homo sapiens.

Interacts with: LRIF1 (Y2H) [PMID 16169070]; CEP126 (Y2H) [PMID 16169070, 17145710]; HLA-B (Y2H) [PMID 17145710, 17353931]; EIF1B (Y2H) [PMID 17145710]; IKBKE (Y2H) [PMID 17145710, 17353931]; TNIK (Y2H) [PMID 17145710]; KAT5 (IP) [PMID 16169070]; VHL (Y2H) [PMID 17145710]; EEF1G (IP) [PMID 16169070]; UTP14A (IP) [PMID 16169070]; MCC (Y2H) [PMID 17145710]; ACP5 (IP) [PMID 16169070]; RIF1 (Y2H) [PMID 17145710]